Caption: The mechanisms
Paper: PECAM EMPs regulate apoptosis in pulmonary microvascular endothelial cells in COPD by activating the Akt signaling pathway. Yuqin Zeng, et al. Tob Induc Dis. 2022;20:40. PMC9059265, F2
Pathway figure: PECAM EMPs regulate apoptosis in pulmonary microvascular endothelial cells in COPD by activating the Akt signaling pathway
